Cyp2c44 (Cytochrome P450 2C44, Q6IEF7), Mus musculus

Lipid metabolism enzyme curated in SwissLipids (SLP:000001667). Curated reactions: 3.

1. (5Z,8Z,11Z,14Z)-eicosatetraenoate + O2 + reduced-[NADPH--hemoprotein reductase] => oxidized-[NADPH--hemoprotein reductase] + (11R,12S)-epoxy-(5Z,8Z,14Z)-eicosatrienoate + H2O + H+ (RHEA:49881)
2. reduced-[NADPH--hemoprotein reductase] + O2 + (5Z,8Z,11Z,14Z)-eicosatetraenoate => H+ + H2O + oxidized-[NADPH--hemoprotein reductase] + (8R,9S)-epoxy-(5Z,11Z,14Z)-eicosatrienoate (RHEA:49885)
3. 1 FMNH2 + 1 O2 + 1 (5Z,8Z,11Z,14Z)-eicosatetraenoate => 1 FMN + 1 14,15-epoxy-(5Z,8Z,11Z)-eicosatrienoate + 1 H2O + 1 H+ (RHEA:51473)